hsa-miR-6088
Homo sapiens, miRTarBase

Content: experimentally tested microRNA to target interactions; genes are those of the organism named

Weak evidence from HITS-CLIP, PMID 19536157 (3):
- ABAT (4-aminobutyrate aminotransferase)
- GLUL (glutamate-ammonia ligase)
- PNPO (pyridoxamine 5'-phosphate oxidase)

Weak evidence from HITS-CLIP, PMID 21572407 (2):
RRP7A ORAI2

Weak evidence from HITS-CLIP, PMID 22927820 (2):
ACOT9 GJD2

Weak evidence from HITS-CLIP, PMID 23313552 (5):
MIER3, PPIL4, RAB33B, RPS19, SFT2D2

Weak evidence from HITS-CLIP, PMID 23706177 (1):
- MYPN (myopalladin)

Weak evidence from HITS-CLIP, PMID 23824327 (42):
ADH5, ANKRD9, C1orf50, C2orf15, CCR6, CERS4, CREG2, DCTN6, ELP2, FAXC, FGD6, FSD2, GALNT6, GARIN1A, GTF2H5, HYPK, IKZF3, IL10RB, KIAA0930, LRAT, LRRC2, MYCBP, NPR1, NUBPL, NUDT3,
OAS3, PLEKHA1, PRR23A, RUNDC1, SCN2B, SKAP2, SLC25A16, SLC25A33, SLC35F6, THAP1, TIMM8A, TRIM71, TTC38, UBE2V2, ZNF429, ZNF440, ZNF573

Weak evidence from HITS-CLIP, PMID 27418678 (34):
AKR7A2, ANKS4B, APOL6, CCDC170, COX6B1, ELMOD1, EPB42, FAM241A, GLB1L, GMEB1, H2BC8, HOOK3, JAKMIP2, KCNJ3, LILRB1, MAGT1, MCOLN2, METAP1, MTA3, NOS1, NUCB1, OSTF1, POLR3A, RNF125, SNX2,
SP110, STAR, SWSAP1, TECPR1, TRMT2B, ZBTB37, ZNF426, ZNF708, ZNF878

Weak evidence from HITS-CLIP, PMID 28735896 (1):
AIRE

Weak evidence from PAR-CLIP, PMID 20371350 (6):
- CENPP (centromere protein P)
- COMMD2 (COMM domain containing 2)
- IER5 (immediate early response 5)
- IGFBP5 (insulin like growth factor binding protein 5)
- SLC30A9 (solute carrier family 30 member 9)
- ZNF277 (zinc finger protein 277)

Weak evidence from PAR-CLIP, PMID 21572407 (5):
- BTF3L4 (basic transcription factor 3 like 4)
- NFYB (nuclear transcription factor Y subunit beta)
- STOX2 (storkhead box 2)
- ZBTB44 (zinc finger and BTB domain containing 44)
- ZNF264 (zinc finger protein 264)

Weak evidence from PAR-CLIP, PMID 22012620 (3):
- GGA2 (golgi associated, gamma adaptin ear containing, ARF binding protein 2)
- RPS27 (ribosomal protein S27)
- YWHAB (tyrosine 3-monooxygenase/tryptophan 5-monooxygenase activation protein beta)

Weak evidence from PAR-CLIP, PMID 22100165 (8):
- CASP5 (caspase 5)
- FAM120AOS (family with sequence similarity 120 member A opposite strand)
- LRIT3 (leucine rich repeat, Ig-like and transmembrane domains 3)
- MIR9-1HG (MIR9-1 host gene)
- NAPEPLD (N-acyl phosphatidylethanolamine phospholipase D)
- PAPPA (pappalysin 1)
- PGLS (6-phosphogluconolactonase)
- VOPP1 (VOPP1 WW domain binding protein)

Weak evidence from PAR-CLIP, PMID 22291592 (1):
- ZNF607 (zinc finger protein 607)

Weak evidence from PAR-CLIP, PMID 23446348 (12):
- ADAMTS4 (ADAM metallopeptidase with thrombospondin type 1 motif 4)
- CALM3 (calmodulin 3)
- CMPK1 (cytidine/uridine monophosphate kinase 1)
- DBT (dihydrolipoamide branched chain transacylase E2)
- ENO4 (enolase 4)
- MAPK1 (mitogen-activated protein kinase 1)
- OR7D2 (olfactory receptor family 7 subfamily D member 2)
- PHAX (phosphorylated adaptor for RNA export)
- SAMD8 (sterile alpha motif domain containing 8)
- SPTLC2 (serine palmitoyltransferase long chain base subunit 2)
- USP42 (ubiquitin specific peptidase 42)
- XIAP (X-linked inhibitor of apoptosis)

Weak evidence from PAR-CLIP, PMID 23592263 (25):
- TFPI (tissue factor pathway inhibitor)
- SLC25A25 (solute carrier family 25 member 25)
- RBM27 (RNA binding motif protein 27)
- HAAO (3-hydroxyanthranilate 3,4-dioxygenase)
- KLK10 (kallikrein related peptidase 10)
- PLEKHM3 (pleckstrin homology domain containing M3)
- PRRC2B (proline rich coiled-coil 2B)
- PPP2R5E (protein phosphatase 2 regulatory subunit B'epsilon)
- KAT7 (lysine acetyltransferase 7)
- GLRA3 (glycine receptor alpha 3)
- ZC3HAV1L (ZC3HAV1 like)
- SGPL1 (sphingosine-1-phosphate lyase 1)
- NCKAP1 (NCK associated protein 1)
- UCK2 (uridine-cytidine kinase 2)
- GXYLT1 (glucoside xylosyltransferase 1)
- SLC2A14 (solute carrier family 2 member 14)
- NFIC (nuclear factor I C)
- BBC3 (BCL2 binding component 3)
- CSRNP2 (cysteine and serine rich nuclear protein 2)
- RAB22A (RAB22A, member RAS oncogene family)
- YARS1 (tyrosyl-tRNA synthetase 1)
- SECISBP2L (SECIS binding protein 2 like)
- SYT7 (synaptotagmin 7)
- RER1 (retention in endoplasmic reticulum sorting receptor 1)
- TAF1D (TATA-box binding protein associated factor, RNA polymerase I subunit D)

Weak evidence from PAR-CLIP, PMID 24398324 (1):
TUBB2A

Weak evidence from PAR-CLIP, PMID 26701625 (16):
AGAP1 BRD2 CDC25B CLEC17A CTXN1 EEIG1 FSCN1 LMNB2 OAZ1 PLCD3 PPP2R2A RCOR1 SMARCD2 TMEM214 TTYH3 TULP3

Weak evidence from PAR-CLIP, PMID 27292025 (5):
ATP6V0E1, DNTTIP2, PDGFB, TERT, TMEM33
